Organism: Saccharomyces cerevisiae S288C
Source: Gene Ontology annotations (SGD)

Targets (1):
- EFT1 (S000005659), elongation factor 2: target of protein-lysine N-methyltransferase activity, direct assay, PMID 25086354

Protein: EFM2
Regulator gene: S000000475, S-adenosylmethionine-dependent methyltransferase
